Riboflavin biosynthesis protein ribD (ribD, b0414, UniProt P25539); also called Diaminohydroxyphosphoribosylaminopyrimidine deaminase, DRAP deaminase, Riboflavin-specific deaminase, 5-amino-6-(5-phosphoribosylamino)uracil reductase, HTP reductase

Organism: Escherichia coli K-12 MG1655
EC: 3.5.4.26, 1.1.1.193
Location: Cytoplasmic
General function: Involved in zinc ion binding
Specific function: Converts 2,5-diamino-6-(ribosylamino)-4(3h)-pyrimidinone 5'-phosphate into 5-amino-6-(ribosylamino)-2,4(1h,3h)- pyrimidinedione 5'-phosphate

Reactions
5-Amino-6-(5'-phosphoribosylamino)uracil + Hydrogen ion + NADPH => NADP + 5-Amino-6-(5'-phosphoribitylamino)uracil
5-Amino-6-(5'-phosphoribitylamino)uracil + NADP => 5-amino-6-(5-phospho-D-ribosylamino)uracil + NADPH

Metabolites
2,5-Diamino-6-(5'-phosphoribosylamino)-4-pyrimidineone; 2,5-Diamino-6-hydroxy-4-(5-phosphoribosylamino)pyrimidine; 5-Amino-6-(5'-phosphoribitylamino)uracil; 5-Amino-6-(5'-phosphoribosylamino)uracil; Ammonia; Ammonium; Hydrogen ion; NADP; NADPH; Water

Gene Ontology
Function: 5-amino-6-(5-phosphoribosylamino)uracil reductase activity; binding; catalytic activity; cation binding; diaminohydroxyphosphoribosylaminopyrimidine deaminase activity; hydrolase activity; hydrolase activity, acting on carbon-nitrogen (but not peptide) bonds; hydrolase activity, acting on carbon-nitrogen (but not peptide) bonds, in cyclic amidines; ion binding; metal ion binding; NADP or NADPH binding; nucleotide binding; oxidoreductase activity; oxidoreductase activity, acting on CH-OH group of donors; oxidoreductase activity, acting on the CH-OH group of donors, NAD or NADP as acceptor; transition metal ion binding; zinc ion binding
Process: metabolic process; nitrogen compound metabolic process; oxidation reduction; riboflavin biosynthetic process; riboflavin metabolic process

References
PMID 9278503, PMID 16738553, PMID 9068650, PMID 17765262, PMID 1406588